CASP8: pathway-derived functional interactions
Reactome functional interaction network. Organism: Homo sapiens.

CASP8 acts on [activation, catalysis] BID, RIPK3.
CASP8 acts on [activation, inhibition, same reaction] BIRC3.
CASP8 acts on [activation, same complex, shared input] CHUK, IKBKB.
CASP8 acts on [activation] APP, CASP3, CASP6, CASP7, MAP2K7, OGT, STUB1.
CASP8 acts on [catalysis, same complex, same reaction, shared input] FAS, FASLG.
CASP8 acts on [catalysis, same reaction] TRAF1.
CASP8 acts on [catalysis] BCAP31, IL1B, PLEC, VIM.
CASP8 acts on and is acted on by [activation, catalysis, same complex, same reaction, shared input] TNFRSF10A, TNFRSF10B, TNFSF10.
CASP8 acts on and is inhibited (-) by [activation, catalysis, inhibition, same complex, same reaction, shared input] CFLAR.
CASP8 acts on and is inhibited (-) by [activation, inhibition] BIRC2, XIAP.
CASP8 is acted on by [activation, catalysis, inhibition, same complex, same reaction, shared input] FADD.
CASP8 is acted on by [activation, expression control] RELA.
CASP8 is acted on by [activation, same complex] AR.
CASP8 is acted on by [activation, same reaction] CRADD.
CASP8 is acted on by [activation] CLTC, DAP3, EZR, MADD, NFKB1.
CASP8 is acted on by [catalysis] HIP1, IFT57.
CASP8 is acted on by [expression control] RAD21, SPI1.
CASP8 is functionally linked, without direction, to [activation, catalysis, inhibition, same complex, same reaction, shared input] RIPK1, TRADD, TRAF2.
CASP8 is functionally linked, without direction, to [activation, inhibition, same complex, shared input] IKBKG.
CASP8 is functionally linked, without direction, to [activation, inhibition, same reaction] TNF, TNFRSF1A.
CASP8 is functionally linked, without direction, to [catalysis, inhibition] N4BP1.
CASP8 is functionally linked, without direction, to [same complex, same reaction, shared input] OPTN.
CASP8 is functionally linked, without direction, to [same complex, same reaction] DAXX, MAP3K5.
CASP8 is functionally linked, without direction, to [same complex, shared input] IFIH1, MALT1, MAVS, NOD1, PYCARD, RIGI, RNF135, TLR3, TRIM25, TRIM4.
CASP8 is functionally linked, without direction, to [same reaction] CASP2.
CASP8 is functionally linked, without direction, to [shared input] CASP10, ITGAV, ITGB3.
CASP8 is inhibited by (-) [inhibition, same complex, shared input] CD14, LY96, TICAM1, TICAM2, TLR4.
CASP8 is inhibited by (-) [inhibition] MAPK1, MAPK3.